hexaprenyl diphosphate synthase / talaropentaene synthase
KEGG ortholog K27606
EC: 2.5.1.158, 4.2.3.220
